Organism: Thermotoga neapolitana (strain ATCC 49049 / DSM 4359 / NBRC 107923 / NS-E)

Sub-pathway: isopentenyl diphosphate from 1-deoxy-D-xylulose 5-phosphate
Step 1 of 6: 1-deoxy-D-xylulose 5-phosphate reductoisomerase, gene dxr (CTN_1687), UniProt B9KA80, EC 1.1.1.267
  1-deoxy-D-xylulose 5-phosphate + NADPH + H(+) => 2-C-methyl-D-erythritol 4-phosphate + NADP(+) [RHEA:13717]
  Cofactors: Mg(2+), Mn(2+)
  Function: Catalyzes the NADPH-dependent rearrangement and reduction of 1-deoxy-D-xylulose-5-phosphate (DXP) to 2-C-methyl-D-erythritol 4-phosphate (MEP).
  Evidence for the pathway: by sequence model
Step 2 of 6: 2-C-methyl-D-erythritol 4-phosphate cytidylyltransferase, gene ispD (CTN_1198), UniProt B9K8U1, EC 2.7.7.60
  2-C-methyl-D-erythritol 4-phosphate + CTP + H(+) = 4-CDP-2-C-methyl-D-erythritol + diphosphate [RHEA:13429]
  Evidence for the pathway: by sequence model
Step 4 of 6: 2-C-methyl-D-erythritol 2,4-cyclodiphosphate synthase, gene ispF (CTN_0010), UniProt B9KAZ0, EC 4.6.1.12
  4-CDP-2-C-methyl-D-erythritol 2-phosphate = 2-C-methyl-D-erythritol 2,4-cyclic diphosphate + CMP [RHEA:23864]
  Cofactors: a divalent metal cation
  Function: Involved in the biosynthesis of isopentenyl diphosphate (IPP) and dimethylallyl diphosphate (DMAPP), two major building blocks of isoprenoid compounds. Catalyzes the conversion of 4-diphosphocytidyl-2-C-methyl-D-erythritol 2-phosphate (CDP-ME2P) to 2-C-methyl-D-erythritol 2,4-cyclodiphosphate (ME-CPP) with a corresponding release of cytidine 5-monophosphate (CMP).
  Evidence for the pathway: by sequence model
Step 6 of 6: 4-hydroxy-3-methylbut-2-enyl diphosphate reductase, gene ispH (CTN_1049), UniProt B9K8E2, EC 1.17.7.4
  isopentenyl diphosphate + 2 oxidized [2Fe-2S]-[ferredoxin] + H2O = (2E)-4-hydroxy-3-methylbut-2-enyl diphosphate + 2 reduced [2Fe-2S]-[ferredoxin] + 2 H(+) [RHEA:24488]
  dimethylallyl diphosphate + 2 oxidized [2Fe-2S]-[ferredoxin] + H2O = (2E)-4-hydroxy-3-methylbut-2-enyl diphosphate + 2 reduced [2Fe-2S]-[ferredoxin] + 2 H(+) [RHEA:24825]
  Cofactors: [4Fe-4S] cluster
  Evidence for the pathway: by sequence model

Pathway: isopentenyl diphosphate biosynthesis via DXP pathway (isoprenoid biosynthesis) in Thermotoga neapolitana (strain ATCC 49049 / DSM 4359 / NBRC 107923 / NS-E).
